Type: peptide

Targets:
1. B1 receptor [BDKRB1] (antagonist; pKi 7.1; human; PMID 10882364)
2. B2 receptor [BDKRB2] (antagonist; pKi 8.4; human; PMID 10882364)

Ligand: JMV1431